MAN2C1 (Homo sapiens): relations recorded in Comparative Toxicogenomics Database

MAN2C1 is affected by (+)-catechin [PMID 24763279]; 2,2',4,4'-Tetrabromodiphenyl ether [PMID 19095052]; 2,4,6-tribromophenol [PMID 31675489]; 2-methylcholine [PMID 21179406]; 4,4'-sulfonyldiphenol [PMID 34186270]; CH-223191 [PMID 28655636]; FR900359 [PMID 37730182]; acrolein [PMID 32699268]; acrylamide [PMID 32763439]; alpha-pinene [PMID 32699268]; aristolochic acid A [PMID 33212167]; atrazine [PMID 22378314, 31315571]; benzo[a]pyrene [PMID 20106945]; bisphenol A [PMID 31601247]; butanal [PMID 26079696]; cisplatin [PMID 27594783]; cobalt dichloride [PMID 16848760, 19320972]; cyclosporin A [PMID 25562108, 27989131]; doxorubicin [PMID 19277126, 29803840]; fulvestrant [PMID 31601247]; ivermectin [PMID 32959892]; ozone [PMID 32699268]; polychlorobiphenyl [PMID 21334430]; quercetin [PMID 21632981]; sunitinib [PMID 31533062].
MAN2C1 is affected by titanium dioxide [PMID 34973136]; urethane [PMID 28818685]; valproic acid [PMID 29154799]; volatile organic compound [PMID 32699268].